MNXR200755: reaction in the MetaNetX namespace

Reaction: diphosphate (MNXM11) + 15-oxo-(5Z,8Z,11Z,13E)-eicosatetraenoyl-CoA (MNXM468403) + AMP (MNXM728294) = 15-oxo-(5Z,8Z,11Z,13E)-eicosatetraenoate (MNXM2458) + ATP (MNXM3) + CoA (MNXM727276)
Mass and charge balanced.
Compounds:
- diphosphate (MNXM11; chebi:33019), HO7P2, charge -3, SMILES [H]OP(=O)([O-])OP(=O)([O-])[O-]
- 15-oxo-(5Z,8Z,11Z,13E)-eicosatetraenoyl-CoA (MNXM468403; chebi:136578), C41H60N7O18P3S, charge -4, SMILES CCCCCC(=O)/C=C/C=C\C/C=C\C/C=C\CCCC(=O)SCCNC(=O)CCNC(=O)[C@H](O)C(C)(C)COP(=O)([O-])OP(=O)([O-])OC[C@H]1O[C@@H](N2C=NC3=C2N=CN=C3N)[C@H](O)[C@@H]1OP(=O)([O-])[O-]
- AMP (MNXM728294; chebi:456215), C10H12N5O7P, charge -2, SMILES NC1=NC=NC2=C1N=CN2[C@@H]1O[C@H](COP(=O)([O-])[O-])[C@@H](O)[C@H]1O
- 15-oxo-(5Z,8Z,11Z,13E)-eicosatetraenoate (MNXM2458; chebi:57410), C20H29O3, charge -1, SMILES CCCCCC(=O)/C=C/C=C\C/C=C\C/C=C\CCCC(=O)[O-]
- ATP (MNXM3; chebi:30616), C10H12N5O13P3, charge -4, SMILES NC1=NC=NC2=C1N=CN2[C@@H]1O[C@H](COP(=O)([O-])OP(=O)([O-])OP(=O)([O-])[O-])[C@@H](O)[C@H]1O
- CoA (MNXM727276; chebi:57287), C21H32N7O16P3S, charge -4, SMILES CC(C)(COP(=O)([O-])OP(=O)([O-])OC[C@H]1O[C@@H](N2C=NC3=C2N=CN=C3N)[C@H](O)[C@@H]1OP(=O)([O-])[O-])[C@@H](O)C(=O)NCCC(=O)NCCS

The same reaction in each source database:
- Rhea 52364: 15-oxo-(5Z,8Z,11Z,13E)-eicosatetraenoate + ATP + CoA = 15-oxo-(5Z,8Z,11Z,13E)-eicosatetraenoyl-CoA + AMP + diphosphate
